Text mining of the figure suggests these Homo sapiens genes: EGR1, SPHK1, S1PR5, S1PR1, S1PR3, S1PR4, S1PR2

Caption: EMAP II stimulation activates a common signaling pathway where ERK activation induces bimodal phosphorylation of SPHK1 and EGR1 overexpression. EGR1 overexpression upregulates SPHK1 transcription and translation. Increased SPHK1 and phosphorylated SPHK1 results in augmented S1P levels which generates cell type-specific downstream effects such as pro-inflammatory signals in macrophages and pro-proliferative signals in SMCs.
Paper: Mechanistic regulation of SPHK1 expression and translocation by EMAP II in pulmonary smooth muscle cells. A. Dushani C. U. Ranasinghe, et al. Biochim Biophys Acta Mol Cell Biol Lipids. ;1865(12):158789-158789. PMC7554191, F9
Pathway figure: Mechanism of EMAP II/ S1P signaling and modulation of S1P homeostasis
